Signed signalling graph, receptors to effectors. Organism: Homo sapiens.

VEGFA activates (+) KDR
KDR activates (+) CDC42; PLCG1 SH2D2A; PIK3R5; PTK2; PXN; SRC; SHC2
SRC activates (+) PIK3R5
PIK3R5 (any of PIK3R5, PIK3CA, PIK3CB, PIK3CD, PIK3CG, PIK3R1, PIK3R2, PIK3R3) activates (+) AKT3; RAC1
RAC1 (any of RAC1, RAC2, RAC3) activates (+) Transcription regulation
AKT3 (any of AKT3, AKT1, AKT2) activates (+) NOS3
AKT3 (any of AKT3, AKT1, AKT2) inhibits (-) CASP9; BAD
BAD activates (+) Apoptosis
CASP9 activates (+) Apoptosis
PXN activates (+) Cell adhesion
PTK2 activates (+) Angiogenesis
PLCG1 SH2D2A (any of PLCG1, PLCG2, SH2D2A) activates (+) PLA2G4B; PPP3CA; PRKCA; NOS3
NOS3 activates (+) Oogenesis
PRKCA (any of PRKCA, PRKCB, PRKCG) activates (+) SPHK2; RAF1
SPHK2 (any of SPHK2, SPHK1) activates (+) HRAS
HRAS (any of HRAS, KRAS, NRAS) activates (+) RAF1
RAF1 activates (+) MAP2K1
MAP2K1 (any of MAP2K1, MAP2K2) activates (+) MAPK1
MAPK1 (any of MAPK1, MAPK3) activates (+) PLA2G4B
PLA2G4B (any of PLA2G4B, PLA2G4E, PLA2G4F, PLA2G4D, PLA2G4A, PLA2G4C, JMJD7-PLA2G4B) activates (+) Lipid degradation
PPP3CA (any of PPP3CA, PPP3CB, PPP3CC, PPP3R1, PPP3R2) activates (+) NFATC2
NFATC2 activates (+) PTGS2
PTGS2 activates (+) Lipid metabolism
CDC42 activates (+) MAPK14
MAPK14 (any of MAPK14, MAPK11, MAPK13, MAPK12) activates (+) MAPKAPK3
MAPKAPK3 (any of MAPKAPK3, MAPKAPK2) activates (+) HSPB1
HSPB1 activates (+) Stress response

Genes (61): AKT1, AKT2, AKT3, BAD, CASP9, CDC42, HRAS, HSPB1, JMJD7-PLA2G4B, KDR, KRAS, MAP2K1, MAP2K2, MAPK1, MAPK11, MAPK12, MAPK13, MAPK14, MAPK3, MAPKAPK2, MAPKAPK3, NFATC2, NOS3, NRAS, PIK3CA, PIK3CB, PIK3CD, PIK3CG, PIK3R1, PIK3R2, PIK3R3, PIK3R5, PLA2G4A, PLA2G4B, PLA2G4C, PLA2G4D, PLA2G4E, PLA2G4F, PLCG1, PLCG2, PPP3CA, PPP3CB, PPP3CC, PPP3R1, PPP3R2, PRKCA, PRKCB, PRKCG, PTGS2, PTK2, PXN, RAC1, RAC2, RAC3, RAF1, SH2D2A, SHC2, SPHK1, SPHK2, SRC, VEGFA

Pathway: VEGF signaling pathway